A KEGG ortholog group

Functional classification
- KEGG Orthology (KO) > Brite Hierarchies > Protein families: genetic information processing > Spliceosome
- KEGG Orthology (KO) > Brite Hierarchies > Protein families: genetic information processing > Transfer RNA biogenesis
- Enzymes > 5. Isomerases > 5.6  Isomerases altering macromolecular conformation > 5.6.2  Enzymes altering nucleic acid conformation > 5.6.2.7  DEAD-box RNA helicase
- Spliceosome > Other splicing related proteins > Spliceosome associated proteins (SAPs) > RNA helicase-like proteins
- Transfer RNA biogenesis > Eukaryotic type > tRNA spricing factors > tRNA splicing ligase complex

Name of this ortholog: ATP-dependent RNA helicase DDX1
KEGG ortholog K13177
Symbol: DDX1
EC: 5.6.2.7

Genes in model organisms
- Homo sapiens (human): DDX1
- Mus musculus (house mouse): Ddx1
- Drosophila melanogaster (fruit fly): Ddx1
- Caenorhabditis elegans (nematode): Y55F3BR.1
- Rattus norvegicus (rat): Ddx1
- Danio rerio (zebrafish): ddx1

Cross-references
- GO: 0003724

References
- Li L et al. A role for DEAD box 1 at DNA double-strand breaks. Mol Cell Biol 28:6413-25 (2008) doi:10.1128/MCB.01053-08
